11-cis-retinol: NADP+ oxidoreductase
KEGG reaction R08380

## Equation
11-cis-Retinol + NADP+ <=> 11-cis-Retinal + NADPH + H+

## Compounds
- NADPH (C00005, C21H30N7O17P3)
- NADP+ (C00006, C21H29N7O17P3)
- H+ (C00080, H)
- 11-cis-Retinol (C00899, C20H30O)
- 11-cis-Retinal (C02110, C20H28O)

## Substrate-product pairs
- NADPH / NADP+ (RC00001)
- 11-cis-Retinol / 11-cis-Retinal (RC00649)

## Pathways
- Retinol metabolism (map00830)

## Enzymes
- (EC 1.1.1.-)

## Orthologs
- retinol dehydrogenase 10 (RDH10, K11151): human RDH10
- retinol dehydrogenase 11 (RDH11, K11152): human RDH11

## Cross-references
- RHEA: 54915

## References
- Farjo KM et al. The 11-cis-retinol dehydrogenase activity of RDH10 and its interaction with visual cycle proteins. Invest Ophthalmol Vis Sci 50:5089-97 (2009) PMID:19458327
